# gamma-Coniceine
KEGG compound C10138

Properties:
* Formula: C8H15N
* Exact mass: 125.1204
* Mol weight: 125.21

Reactions:
* Octanoic acid <=> gamma-Coniceine (R08509)
* gamma-Coniceine + NADPH + H+ <=> Coniine + NADP+ (R08510, EC 1.5.1.-)

Pathways:
* Biosynthesis of plant secondary metabolites (map01060)
* Biosynthesis of alkaloids derived from terpenoid and polyketide (map01066)

Classification:
* Phytochemical compounds > Alkaloids > Alkaloids derived by amination reactions > Acetate derived alkaloids
* Natural toxins > Phytotoxins > Alkaloids > Piperidine alkaloids

Cross-references:
* CAS: 1604-01-9
* PubChem: 12324
* KNApSAcK: C00002030
* NIKKAJI: J7.527B
